Data on one enzyme class from the literature (BRENDA) (part 8 of 11)

Post-translational modification:
- lysine methylation not found; Pyrococcus furiosus [Maras 1994]
- proteolytic modification (limited trypsin proteolysis removes a 39 amino acid peptide from the enzyme); Anguilla anguilla [Tang 1992]

Variants:
- growth analysis of the aprth knockout strain (Tt27DELTAAPRTh) and aprth-overexpressing strain (Tt27NStHisAPRTh) of Thermus thermophilus in minimal medium. The Tt27DELTAAPRTh strain exhibits delayed growth and requires approximately 36 h to reach the early stationary phase, whereas the wild-type strain reaches this phase after 21 h of cultivation. The overexpressing Tt27NStHisAPRTh strain exhibits better growth than even the wild-type strain; Thermus thermophilus [Tomita 2019]
- neither FLAG nor (His)6 tags disturb the mitochondrial localization of GDH. The addition of the small tags to the N-terminus of the mature mitochondrial enzyme does not change the ADP activation or GTP inhibition pattern of the proteins; Homo sapiens [Pajecka 2014]
- neither FLAG nor (His)6 tags disturb the mitochondrial localization of GDH. The addition of the small tags to the N-terminus of the mature mitochondrial enzyme does not change the ADP activation or GTP inhibition pattern of the proteins. The addition of FLAG tag to the C-terminus of the mouse GDH left the recombinant protein fivefold less sensitive to ADP activation; Mus musculus [Pajecka 2014]
- the catalytic properties of the chimeric enzymes GDH1(GDH2390-448)GDH1 and GDH2(GDH1390-448)GDH2 are not altered compared to the wild type enzyme and show almost identical sensitivity to palmitoyl-CoA inhibitory aspects of the original wild type isozymes; Homo sapiens [Choi 2007b]
- A456G mutant of isoenzyme hGDH2 shows no change in heat inactivation process compared to wild-type enzyme; Homo sapiens [Yang 2004]
- A72D (site-directed mutagenesis, the mutant shows no activation by leucine in contrast to the wild-type enzyme); Thermus thermophilus [Tomita 2011]
- C119A (reduction in the ADP-ribosylation); Homo sapiens [Choi 2005]
- C119G (reduction in the ADP-ribosylation); Homo sapiens [Choi 2005]
- C119Y (reduction in the ADP-ribosylation); Homo sapiens [Choi 2005]
- C274A (reduction in the ADP-ribosylation); Homo sapiens [Choi 2005]
- C274G (reduction in the ADP-ribosylation); Homo sapiens [Choi 2005]
- C274Y (reduction in the ADP-ribosylation); Homo sapiens [Choi 2005]
- C323G (decreased turnover rate of both isoenzymes as compared to wild-type); Homo sapiens [Yang 2005]
- C323L (decreased turnover rate of both isoenzymes as compared to wild-type); Homo sapiens [Yang 2005]
- C323M (decreased turnover rate of both isoenzymes as compared to wild-type); Homo sapiens [Yang 2005]
- C323R (decreased turnover rate of both isoenzymes as compared to wild-type); Homo sapiens [Yang 2005]
- C323Y (decreased turnover rate of both isoenzymes as compared to wild-type); Homo sapiens [Yang 2005]
- C59A (reduction in the ADP-ribosylation); Homo sapiens [Choi 2005]
- C59G (reduction in the ADP-ribosylation); Homo sapiens [Choi 2005]
- D166A (site-directed mutagenesis, the mutant shows reduced activation by leucine compared to the wild-type enzyme); Thermus thermophilus [Tomita 2011]
- D172Y (ratio of turnover number to Km-value for NAD+ is 1.22fold lower than the wild-type value. Ratio of turnover number to Km-value for glutamate is 1.2fold lower than the wild-type value, isoenzyme hGDH1); Homo sapiens [Yoon 2004]
- D172Y (ratio of turnover number to Km-value for NAD+ is 1.2fold lower than the wild-type value. Ratio of turnover number to Km-value for glutamate is 1.1fold lower than the wild-type value, reduced sensitivity to ADP activation, isoenzyme hGDH2); Homo sapiens [Yoon 2004]
- D185A (site-directed mutagenesis, the mutant shows no activation by leucine in contrast to the wild-type enzyme); Homo sapiens [Tomita 2011]
- E279G (9.8fold increase in Km-value for NAD+); Homo sapiens [Yoon 2002b]
- E279G (mutant enzyme is unable to bind NAD+, no difference in sensitivity to aluminum binding between wild-type and mutant enzyme); Homo sapiens [Yang 2003]
- E279L (14.1fold increase in Km-value for NAD+); Homo sapiens [Yoon 2002b]
- E279M (14.1fold increase in Km-value for NAD+); Homo sapiens [Yoon 2002b]
- E279R (10.7fold increase in Km-value for NAD+); Homo sapiens [Yoon 2002b]
- E279Y (11.8fold increase in Km-value for NAD+); Homo sapiens [Yoon 2002b]
- G446C (a one-month-old boy with a rare form of congenital hyperinsulinism characterised by hypoglycaemia and hyperammonaemia is described. The patient is heterozygous for a novel de novo mutation in the GLUD1 gene in exon 11 of chromosome 10, which encodes glutamate dehydrogenase (GDH). This point mutation alters the corresponding guanine-guanine-thymine (GGT) codon to thymine-guaninethymine (TGT), changing the glycine at position 446 to cysteine (Gly446Cys), which is located on the allosteric domain of the enzyme. The result confirmed the diagnosis of hyperinsulinism and hyperammonaemia syndrome. The patient is treated with diazoxide (12 mg/kg/day) and the glucose infusion is gradually decreased over four days. Blood glucose is maintained around 4 mmol/l. However, the infants ammonia level remain above 120 mmol/l); Homo sapiens [Chik 2008]
- G446D (kinetic parameters are almost identical to that of the wild-type enzyme. Subunit composition and polymerisation process are not affected by matagenesis); Homo sapiens [Lee 2003]
- G456A (mutant enzyme is resistant to GTP); Homo sapiens [Plaitakis 2003]
- G456A (mutation renders the enzyme markedly resistant to GTP inhibition, mutation abolishes the cooperative behavior of the enzyme); Homo sapiens [Zaganas 2002a]
- G456A naturally occuring mutation, an evolutionary amino acid substitution compared to hGDH1 which confers GTP resistance, residue 456 from the pivot helix has a key role in the transition between closed and open conformations, a process which includes movements of the pivot helix and the NAD+-binding domain, leading to the opening of the active site cleft. Local flexibility is affected by an intersubunit hydrophobic interaction at the base of the antenna between residues Phe387 and Leu401. In GDH1, flexibility is also affected by the presence of the small and flexible Gly456 residue which packs against the Phe and Leu. Replacement of Gly by the bulkier and less flexible Ala456 in hGDH2 is expected to reduce local flexibility, and thus to affect the opening and closing of the active site cleft; Homo sapiens [Dimovasili 2021]
- G456A site-directed mutagenesis, residue 456 from the pivot helix has a key role in the transition between closed and open conformations, a process which includes movements of the pivot helix and the NAD+-binding domain, leading to the opening of the active site cleft. Local flexibility is affected by an intersubunit hydrophobic interaction at the base of the antenna between residues Phe387 and Leu401. In GDH1, flexibility is also affected by the presence of the small and flexible Gly456 residue which packs against the Phe and Leu. Replacement of Gly by the bulkier and less flexible Ala456 as in hGDH2 is expected to reduce local flexibility, and thus to affect the opening and closing of the active site cleft; Homo sapiens [Dimovasili 2021]
- G96Y (ratio of turnover number to Km-value for NAD+ is 1.4fold lower than the wild-type value. Ratio of turnover number to Km-value for glutamate is 13.5fold lower than the wild-type value, isoenzyme hGDH1); Homo sapiens [Yoon 2004]
- G96Y (ratio of turnover number to Km-value for NAD+ is 1.4fold lower than the wild-type value. Ratio of turnover number to Km-value for glutamate is 14.3fold lower than the wild-type value, isoenzyme hGDH2); Homo sapiens [Yoon 2004]
- H454Y (lower basal activity but comparable maximal activity as wild-type); Homo sapiens [Fang 2002]
- H454Y (mutation in the pivot helix, mutant shows diminished basal activity and a strongly decreased maximal activity, almost no activation by L-leucine, mutant H454Y requires higher concentrations of ADP for its activation than the wild-type, mutant shows an increased resistance to GTP inhibition, mutation makes the enzyme extremely heat-labile compared to wild-type. IC50 (GTP): 2.92); Homo sapiens [Kanavouras 2009]
- H454Y (mutation results in depolymerization of hexameric enzyme into active trimers. Mutation has no effect on expression or stability of the protein. The Km-value for NADH is 1.5fold greater than the wild-type value and the KM-value for 2-oxoglutarate is 2.5fold greater than the wild-type value. Vmax values are similar for wild-type and mutant enzyme); Homo sapiens [Lee 2003]
- H470R mutant of isoenzyme hGDH2 shows no change in heat inactivation process compared to wild-type enzyme; Homo sapiens [Yang 2004]
- I397V/I406L/S411A (mutation to residues found in isoforms Gdh1 and Gdh2, increase in thermal stability); Arabidopsis thaliana [Marchi 2014]
- I406L/S411A (mutation to residues found in isoforms Gdh1 and Gdh2, increase in thermal stability); Arabidopsis thaliana [Marchi 2014]
- I71T (site-directed mutagenesis, the mutant shows reduced activation by leucine compared to the wild-type enzyme); Thermus thermophilus [Tomita 2011]
- K118Y (ratio of turnover number to Km-value for NAD+ is 1.8fold lower than the wild-type value. Ratio of turnover number to Km-value for glutamate is 9.9fold lower than the wild-type value, isoenzyme hGDH1); Homo sapiens [Yoon 2004]
- K118Y (ratio of turnover number to Km-value for NAD+ is 2fold lower than the wild-type value. Ratio of turnover number to Km-value for glutamate is 8.1fold lower than the wild-type value, isoenzyme hGDH2); Homo sapiens [Yoon 2004]
- K130Y (ratio of turnover number to Km-value for NAD+ is 26.5fold lower than the wild-type value. Ratio of turnover number to Km-value for glutamate is 35fold lower than the wild-type value, isoenzyme hGDH2); Homo sapiens [Yoon 2004]
- K130Y (ratio of turnover number to Km-value for NAD+ is 41.6fold lower than the wild-type value. Ratio of turnover number to Km-value for glutamate is 47.3fold lower than the wild-type value, isoenzyme hGDH1); Homo sapiens [Yoon 2004]
- K333L (kinetic parameters are almost identical to that of the wild-type enzyme. Subunit composition and polymerisation process are not affected by matagenesis); Homo sapiens [Lee 2003]
- K337L (kinetic parameters are almost identical to that of the wild-type enzyme. Subunit composition and polymerisation process are not affected by matagenesis); Homo sapiens [Lee 2003]
- K344L (kinetic parameters are almost identical to that of the wild-type enzyme. Subunit composition and polymerisation process are not affected by matagenesis); Homo sapiens [Lee 2003]
- K346L (kinetic parameters are almost identical to that of the wild-type enzyme. Subunit composition and polymerisation process are not affected by matagenesis); Homo sapiens [Lee 2003]
- K450E (mutation in the pivot helix, mutant shows diminished basal activity and a strongly decreased maximal activity, no activation by L-leucine, ADP restores the decreased activity of K450E but this occurs at substantially higher concentrations compared to wild-type, mutant shows an increased resistance to GTP inhibition, mutation makes the enzyme extremely heat-labile compared to wild-type. IC50 (GTP): 180); Homo sapiens [Kanavouras 2009]
- K450G (mutant enzyme is unable to bind GTP, no difference in sensitivity to aluminum binding between wild-type and mutant enzyme); Homo sapiens [Yang 2003]
- K94Y (ratio of turnover number to Km-value for NAD+ is 5.6fold lower than the wild-type value. Ratio of turnover number to Km-value for glutamate is 25.5fold lower than the wild-type value, isoenzyme hGDH2); Homo sapiens [Yoon 2004]
- K94Y (ratio of turnover number to Km-value for NAD+ is 6.6fold lower than the wild-type value. Ratio of turnover number to Km-value for glutamate is 37.8fold lower than the wild-type value, isoenzyme hGDH1); Homo sapiens [Yoon 2004]
- L415M mutant of isoenzyme hGDH2 shows no change in heat inactivation process compared to wild-type enzyme; Homo sapiens [Yang 2004]
- L415M/S443R/A456G (triple mutant hGDH2(hGDH1390-465)hGDH2 (amino acid segment 390-465 of hGDH2 replaced by the corresponding hGDH1 segment)); Homo sapiens [Choi 2008]
- M370L (mutation does not abolish basal activity and does not abrogate the activation of the enzyme by L-Leu); Homo sapiens [Zaganas 2002b]
- M415L (mutation does not abolish basal activity and does not abrogate the activation of the enzyme by L-Leu); Homo sapiens [Zaganas 2002b]
- M415L/R443S/G456A (triple mutant hGDH1(hGDH2390-465)hGDH1 (amino acid segment 390-465 of hGDH1 replaced by the corresponding hGDH2 segment)); Homo sapiens [Choi 2008]
- M415L/R443S/G456A/R470H site-directed mutagenesis; Homo sapiens [Dimovasili 2021]
- N498S (mutation does not render the enzyme resistant to GTP inhibition); Homo sapiens [Zaganas 2002a]
- Q441R (mutation in the small helix of the antenna, basal activity increased by 2fold compared to wild-type, potentiated activation by L-leucine, Q411R substitution has little effect on the allosteric regulation of the mutant by ADP and GTP compared to wild-type, mutation makes the enzyme more resistant to thermal inactivation compared to wild-type. IC50 (GTP): 0.227); Homo sapiens [Kanavouras 2009]
- R134A (site-directed mutagenesis, the mutant shows no activation by leucine in contrast to the wild-type enzyme); Thermus thermophilus [Tomita 2011]
- R151M (site-directed mutagenesis, the mutant shows reduced activation by leucine compared to the wild-type enzyme); Homo sapiens [Tomita 2011]
- R443S (mutation abolishes basal activity and renders the enzyme dependent on ADP for function); Homo sapiens [Plaitakis 2003]
- R443S (mutation abolishes basal activity and totally abrogates the activation of the enzyme by L-Leu, 1-10 mM, in absence of other effectors. When ADP, 0.025-0.1 mM, is present, L-Leu (0.3-6.0 mM) activates the mutant enzyme up to 2000%. The mutant enzyme is much less sensitive to ADP than the wild-type enzyme, however at 1 mM ADP the Vmax is comparable with that of wild-type enzyme GLUD1 GDH. KM-value for 2-oxoglutarate is similar to wild-type value); Homo sapiens [Zaganas 2002b]
- R443S naturally occuring mutation, an evolutionary amino acid substitution which is associated with lower basal activity, though still permitting activation by ADP. Replacement of the GDH1 residue Arg443 by Ser in GDH2 was a key event early in the evolution of the GLUD2 gene in humans and great apes, which has been related with a lower basal activity and heat sensitivity. Arg443 is involved in the stabilization of open and closed conformations of GDH1. GDH1 structures reveal that the transition from open to closed conformations is associated with partial unfolding of the C-terminus of the descending helix, immediately after residue Arg443, thereby reducing the length of the helix by almost a half turn. Arg443 forms conserved intersubunit hydrogen bonds with backbone and/or side chains of Asp408 and Ser409 residues from the ascending helix of a neighbouring chain and a conserved stacking interaction with Tyr405. Through these interactions, Arg443 establishes crucial intersubunit connections that mutually stabilize the ascending and descending helices. In contrast, substitution of Arg443 by Ser in hGDH2 leads to a loss of the above interactions, and a loose packing in the antenna region. This results in a higher flexibility in the area and in a lower stability of the enzyme, which subsequently may contribute to a lower enzymatic basal activity and an increased heat sensitivity; Homo sapiens [Dimovasili 2021]
- R443S site-directed mutagenesis, replacement of the GDH1 residue Arg443 by Ser in GDH2 was a key event early in the evolution of the GLUD2 gene in humans and great apes, which has been related with a lower basal activity and heat sensitivity. Arg443 is involved in the stabilization of open and closed conformations of GDH1. GDH1 structures reveal that the transition from open to closed conformations is associated with partial unfolding of the C-terminus of the descending helix, immediately after residue Arg443, thereby reducing the length of the helix by almost a half turn. Arg443 forms conserved intersubunit hydrogen bonds with backbone and/or side chains of Asp408 and Ser409 residues from the ascending helix of a neighbouring chain and a conserved stacking interaction with Tyr405. Through these interactions, Arg443 establishes crucial intersubunit connections that mutually stabilize the ascending and descending helices. In contrast, substitution of Arg443 by Ser in hGDH2 leads to a loss of the above interactions, and a loose packing in the antenna region. This results in a higher flexibility in the area and in a lower stability of the enzyme, as we observed in earlier studies, which subsequently may contribute to a lower enzymatic basal activity and an increased heat sensitivity; Homo sapiens [Dimovasili 2021]
- R443S/G456A (resistant to GTP inhibition); Homo sapiens [Kanavouras 2007]
- R463A (stimulatory effect of ADP is eliminated); Homo sapiens [Fang 2002]
- R470H (mutation does not render the enzyme resistant to GTP inhibition); Homo sapiens [Zaganas 2002a]
- R470H naturally occuring mutation, an evolutionary amino acid substitution; Homo sapiens [Dimovasili 2021]
- S331T (mutation does not abolish basal activity and does not abrogate the activation of the enzyme by L-Leu); Homo sapiens [Zaganas 2002b]
- S411A (mutation to residue found in isoforms Gdh1 and Gdh2, increase in thermal stability); Arabidopsis thaliana [Marchi 2014]
- S443R mutant of isoenzyme hGDH2 shows a dramatic increase in thermal stability from 45 min at 45°C for the wild-type enzyme to 300 min for the mutant enzyme. KM-values and turnover-numbers are nearly identical to wild-type enzyme; Homo sapiens [Yang 2004]
- S445L (kinetic parameters are almost identical to that of the wild-type enzyme. Subunit composition and polymerisation process are not affected by matagenesis); Homo sapiens [Lee 2003]
- S445L (mutation in the small helix of the antenna, basal activity increased by 2fold compared to wild-type, potentiated activation by L-leucine, S445L mutant retains the regulatory properties of the wild-type concerning its activation by ADP and inhibition by GTP, mutation makes the enzyme more resistant to thermal inactivation compared to wild-type. IC50 (GTP): 0.317); Homo sapiens [Kanavouras 2009]
- S448P (mutation located in the junction of the antenna with the pivot helix, mutant shows reduced basal activity without significantly altering the allosteric regulation by GTP or ADP, mutant is slightly induced by L-leucine. IC50 (GTP): 0.186); Homo sapiens [Kanavouras 2009]
- S448P (unstable in Tris-buffer especially in the absence of allosteric activators, basal and maximal specific activity is lower than that from wild-type); Homo sapiens [Fang 2002]
- up (show higher activities in cells grown on the peptides-plus-S(0) medium than in cells using maltose as the sole carbon source); Pyrococcus furiosus [Adams 2001]
- Y187E (KM-values for NADH and 2-oxoglutareta are similar to wild-type values, about 4fold decrease of Vmax); Homo sapiens [Yoon 2002a]
- Y187G (KM-values for NADH and 2-oxoglutareta are similar to wild-type values, about 4fold decrease of Vmax, no significant actication by ADP); Homo sapiens [Yoon 2002a]
- Y187G (mutant enzyme is unable to bind ADP, no difference in sensitivity to aluminum binding between wild-type and mutant enzyme); Homo sapiens [Yang 2003]
- Y187M (KM-values for NADH and 2-oxoglutareta are similar to wild-type values, about 4fold decrease of Vmax, no significant actication by ADP); Homo sapiens [Yoon 2002a]
- Y187S (KM-values for NADH and 2-oxoglutareta are similar to wild-type values, about 4fold decrease of Vmax, no significant actication by ADP); Homo sapiens [Yoon 2002a]
- Y197R (KM-values for NADH and 2-oxoglutareta are similar to wild-type values, about 4fold decrease of Vmax, no significant actication by ADP); Homo sapiens [Yoon 2002a]
- Y38S (site-directed mutagenesis, the mutant shows reduced activation by leucine compared to the wild-type enzyme); Thermus thermophilus [Tomita 2011]

Subunits:
- GDH is composed of two heterologous subunits, GdhA and GdhB. GdhA and GdhB form a heterohexamer, in which GdhB acts as the catalytic subunit and GdhA acts as the regulatory subunit to sense leucine. In the heterocomplex, GdhB acts as the catalytic subunit, whereas GdhA lacks enzymatic activity and acts as the regulatory subunit for activation by leucine. TTC1249 (APRTh), which is annotated as adenine phosphoribosyltransferase but lacks the enzymatic activity, forms a ternary complex with the enzyme heterodimer. The ternary complex exhibits GDH activity that is activated by leucine, as observed for the GdhA-GdhB binary complex; Thermus thermophilus [Tomita 2019]
- Thermus thermophilus, possesses GDH with a unique subunit configuration composed of two different subunits, GdhA, the regulatory subunit, and GdhB, the catalytic subunit, structure of the GdhA-GdhB-Leu complex, overview; Thermus thermophilus, Homo sapiens [Tomita 2011]
- gene products genes Gdh1, Gdh2 and Gdh3 are three different Gdh subunits that randomly associate to form a complex array of homo- and hetero-hexamers; Arabidopsis thaliana [Marchi 2014]
- structure overview; Homo sapiens [Plaitakis 2017]
- x * 45000, SDS-PAGE; Saccharolobus solfataricus [Consalvi 1993]
- x * 46078, calculated from sequence; Saccharolobus solfataricus [Maras 1992]
- x * 47122, calculated from sequence; Pyrococcus furiosus [Maras 1994]
- x * 56000, enzymes from mitochondria and endoplasmic reticulum; Rattus norvegicus [Lee 1999]
- x * 57000, SDS-PAGE; Bacillus subtilis [Kimura 1977]
- x * 57500, recombinant enzyme, SDS-PAGE; Bos taurus [Kim 2003]
- dimer (the GdhA-GdhB-Leu complex is crystallized as a heterohexamer composed of four GdhA subunits and two GdhB subunits. In this complex, six leucine molecules are bound at subunit interfaces identified as glutamate-binding sites in the GdhB-Glu complex); Thermus thermophilus, Homo sapiens [Tomita 2011]
- heterohexamer (3 * 46328, GdhA, + 3 * 46112, GdhB, sequence calculation and SDS-PAGE); Thermus thermophilus [Tomita 2019]
- hexamer; Pyrococcus furiosus [Klump 1992]
- hexamer (4 * 44000 + 2 * 46000, isoenzyme GDH2, SDS-PAGE); Chlamydomonas reinhardtii [Moyano 1992]
- hexamer (6 * 40500, SDS-PAGE); uncultured bacterium [Amenabar 2012]
- hexamer (6 * 44000, SDS-PAGE); Saccharolobus solfataricus [Schinkinger 1991]
- hexamer (6 * 45000, SDS-PAGE); Saccharolobus solfataricus [Ahn 2000, Consalvi 1991]
- hexamer (6 * 46000, SDS-PAGE); Pyrococcus furiosus [Robb 1992]
- hexamer (6 * 46000, recombinant enzyme, SDS-PAGE); Pyrococcus furiosus [Diruggiero 1995]
- hexamer (6 * 47040, calculated from sequence, the natural enzyme was purified only as a hexameric form, whereas the recombinant enzyme was purified as both monomeric and hexameric forms. Only the enzyme in a hexameric form is active. Upon heat treatment (70°C for 15 min), the inactive monomeric form of the recombinant enzyme is at least partially associated with the hexameric form); Thermococcus kodakarensis [Abd Rahman 1997]
- hexamer (6 * 47300, SDS-PAGE, the natural enzyme was purified only as a hexameric form, whereas the recombinant enzyme was purified as both monomeric and hexameric forms. Only the enzyme in a hexameric form is active. Upon heat treatment (70°C for 15 min), the inactive monomeric form of the recombinant enzyme is at least partially associated with the hexameric form); Thermococcus kodakarensis [Abd Rahman 1997]
- hexamer (6 * 47300, recombinant enzyme, second peak in gel filtration corresponding to catalytically inactive monomer, SDS-PAGE); Pyrococcus [Rahman 1998]
- hexamer (6 * 48000, SDS-PAGE); Azospirillum brasilense, Pyrococcus horikoshii [Maulik 1986, Wang 2003]
- hexamer (6 * 49000, SDS-PAGE); Bacteroides fragilis [Saito 1988]
- hexamer (6 * 50000, membrane-bound liver enzyme, SDS-PAGE); Sus scrofa [Rajas 1993]
- hexamer (6 * 53900, sedimentation equilibrium of enzyme treated with 6 M guanidinium and 0.5% 2-mercaptoethanol); Thunnus thynnus [Veronese 1976]
- hexamer (6 * 54000, SDS-PAGE); Anguilla anguilla [Tang 1992]
- hexamer (6 * 56000, wild-type enzyme and mutant enzymes K333L, K337L, K344L, K346L, S445L and G446L); Homo sapiens [Lee 2003]
- hexamer (6 * 57000, SDS-PAGE); Tenebrio molitor [Teller 1988]
- hexamer (6 * 59500, enzyme from both euthermic and hibernating animals); Urocitellus richardsonii [Thatcher 2001]
- hexamer (SDS-PAGE); Bacteroides fragilis [Yamamoto 1987a]
- hexamer (electrostatic interactions play a key role in the relevant stability of Pyrococcus furiosus hlutamate dehydrogenase quaternary assembly at low pH although there may be other contributions involved in the complex mechanism of subunit association required for protein function); Pyrococcus furiosus [Chiaraluce 1997]
- hexamer (isoenzyme GDH1, SDS-PAGE); Chlamydomonas reinhardtii [Moyano 1992]
- hexamer (native gradient polyacryamide gel electrophoresis, 6 * 60000 Da); Homo sapiens [Zaganas 2009]
- hexamer (the GdhB-Glu complex is a hexamer that binds 12 glutamate molecules: six molecules are bound at the substrate-binding sites, and the remaining six are bound at subunit interfaces, each composed of three subunits); Thermus thermophilus, Homo sapiens [Tomita 2011]

Enzyme: EC 1.4.1.3: glutamate dehydrogenase [NAD(P)+].

References:
[Tang 1992] Tang, M.Q.; Ando, S.; Yamada, S.; Hayashi, S. The trypsin-catalyzed activation of glutamate dehydrogenase purified from eel liver (1992), J. Biochem., 111, 655-661.
[Veronese 1976] Veronese, F.M.; Bevilacqua, R.; Boccu, E.; Brown, D.M. Purification, characteristics and sequence of a peptide containing an essential lysine residue (1976), Biochim. Biophys. Acta, 445, 1-13.
[Kimura 1977] Kimura, K.; Miyakawa, A.; Imai, T.; Sasakawa, T. Glutamate dehydrogenase from Bacillus subtilis PCI 219. I. Purification and properties (1977), J. Biochem., 81, 467-476.
[Maulik 1986] Maulik, P.; Ghosh, S. NADPH/NADH-dependent cold-labile glutamate dehydrogenase in Azospirillum brasilense. Purification and properties (1986), Eur. J. Biochem., 155, 595-602.
[Yamamoto 1987a] Yamamoto, I.; Abe, A.; Ishimoto, M. Properties of glutamate dehydrogenase purified from Bacteroides fragilis (1987), J. Biochem., 101, 1391-1397.
[Saito 1988] Saito, H.; Yamamoto, I.; Ishimoto, M. Reversible inactivation of glutamate dehydrogenase in Bacteroides fragilis: purification and characterization of high activity- and low activity-enzymes (1988), J. Gen. Appl. Microbiol., 34, 377-385.
[Schinkinger 1991] Schinkinger, M.F.; Redl, B.; Stöffler, G. Purification and properties of an extreme thermostable glutamate dehydrogenase from the archaebacterium Sulfolobus solfataricus (1991), Biochim. Biophys. Acta, 1073, 142-148.
[Moyano 1992] Moyano, E.; Cardenas, J.; Munoz-Blanco, J. Purification and properties of three NAD(P)+ isozymes of L-glutamate dehydrogenase of Chlamydomonas reinhardtii (1992), Biochim. Biophys. Acta, 1119, 63-68.
[Robb 1992] Robb, F.T.; Park, J.B.; Adams, M.W.W. Characterization of an extremely thermostable glutamate dehydrogenase: a key enzyme in the primary metabolism of the hyperthermophilic archaebacterium, Pyrococcus furiosus (1992), Biochim. Biophys. Acta, 1120, 267-272.
[Teller 1988] Teller, J.K. Purification and some properties of glutamate dehydrogenase from the mealworm fat body (1988), Insect Biochem., 18, 101-106.
[Rajas 1993] Rajas, F.; Rousset, B. A membrane-bound form of glutamate dehydrogenase possesses an ATP-dependent high-affinity microtubule-binding activity (1993), Biochem. J., 295, 447-455.
[Diruggiero 1995] Diruggiero, J.; Robb, F.T. Expression and in vitro assembly of recombinant glutamate dehydrogenase from the hyperthermophilic archaeon Pyrococcus furiosus (1995), Appl. Environ. Microbiol., 61, 159-164.
[Rahman 1998] Rahman, R.N.Z.A.; Fujiwara, S.; Takagi, M.; Imanaka, T. Sequence analysis of glutamate dehydrogenase (GDH) from the hyperthermophilic archaeon Pyrococcus sp. KOD1 and comparison of the enzymic characteristics of native and recombinant GDHs (1998), Mol. Gen. Genet., 257, 338-347.
[Lee 1999] Lee, W.K.; Shin, S.; Cho, S.S.; Park, J.S. Purification and characterization of glutamate dehydrogenase as another isoprotein binding to the membrane of rough endoplasmic reticulum (1999), J. Cell. Biochem., 76, 244-253.
[Ahn 2000] Ahn, J.Y.; Lee, K.S.; Choi, S.Y.; Cho, S.W. Regulatory properties of glutamate dehydrogenase from Sulfolobus solfataricus (2000), Mol. Cells, 10, 25-31.
[Thatcher 2001] Thatcher, B.J.; Storey, K.B. Glutamate dehydrogenase from liver of euthermic and hibernating Richardson's ground squirrels: Evidence for two distinct enzyme forms (2001), Biochem. Cell Biol., 79, 11-19.
[Fang 2002] Fang, J.; Hsu, B.Y.L.; MacMullen, C.M.; Poncz, M.; Smith, T.J.; Stanley, C.A. Expression, purification and characterization of human glutamate dehydrogenase (GDH) allosteric regulatory mutations (2002), Biochem. J., 363, 81-87.
[Wang 2003] Wang, S.; Feng, Y.; Zhang, Z.; Zheng, B.; Li, N.; Cao, S.; Matsui, I.; Kosugi, Y. Heat effect on the structure and activity of the recombinant glutamate dehydrogenase from a hyperthermophilic archaeon (2003), Arch. Biochem. Biophys., 411, 56-62.
[Yoon 2002a] Yoon, H.Y.; Lee, E.Y.; Cho, S.W. Cassette mutagenesis and photoaffinity labeling of adenine binding domain of ADP regulatory site within human glutamate dehydrogenase (2002), Biochemistry, 41, 6817-6823.
[Yoon 2004] Yoon, H.Y.; Cho, E.H.; Yang, S.J.; Lee, H.J.; Huh, J.W.; Choi, M.M.; Cho, S.W. Reactive amino acid residues involved in glutamate-binding of human glutamate dehydrogenase isozymes (2004), Biochimie, 86, 261-267.
[Yang 2003] Yang, S.J.; Huh, J.W.; Lee, J.E.; Choi, S.Y.; Kim, T.U.; Cho, S.W. Inactivation of human glutamate dehydrogenase by aluminum (2003), Cell. Mol. Life Sci., 60, 2538-2546.
[Lee 2003] Lee, E.Y.; Huh, J.W.; Yang, S.J.; Choi, S.Y.; Cho, S.W.; Choi, H.J. Histidine 454 plays an important role in polymerization of human glutamate dehydrogenase (2003), FEBS Lett., 540, 163-166.
[Yang 2004] Yang, S.J.; Huh, J.W.; Hong, H.N.; Kim, T.U.; Cho, S.W. Important role of Ser443 in different thermal stability of human glutamate dehydrogenase isozymes (2004), FEBS Lett., 562, 59-64.
[Kim 2003] Kim, D.W.; Eum, W.S.; Jang, S.H.; Yoon, C.S.; Kim, Y.H.; Choi, S.H.; Choi, H.S.; Kim, S.Y.; Kwon, H.Y.; Kang, J.H.; Kwon, O.s.; Cho, S.w.; Park, J.; Choi, S.Y. Molecular gene cloning, expression, and characterization of bovine brain glutamate dehydrogenase (2003), J. Biochem. Mol. Biol., 36, 545-551.
[Zaganas 2002a] Zaganas, I.; Plaitakis, A. Single amino acid substitution (G456A) in the vicinity of the GTP binding domain of human housekeeping glutamate dehydrogenase markedly attenuates GTP inhibition and abolishes the cooperative behavior of the enzyme (2002), J. Biol. Chem., 277, 26422-26428.
[Yoon 2002b] Yoon, H.Y.; Cho, E.H.; Kwon, H.Y.; Choi, S.Y.; Cho, S.W. Importance of glutamate 279 for the coenzyme binding of human glutamate dehydrogenase (2002), J. Biol. Chem., 277, 41448-41454.
[Zaganas 2002b] Zaganas, I.; Spanaki, C.; Karpusas, M.; Plaitakis, A. Substitution of Ser for Arg-443 in the regulatory domain of human housekeeping (GLUD1) glutamate dehydrogenase virtually abolishes basal activity and markedly alters the activation of the enzyme by ADP and L-leucine (2002), J. Biol. Chem., 277, 46552-46558.
[Plaitakis 2003] Plaitakis, A.; Spanaki, C.; Mastorodemos, V.; Zaganas, I. Study of structure-function relationships in human glutamate dehydrogenases reveals novel molecular mechanisms for the regulation of the nerve tissue-specific (GLUD2) isoenzyme (2003), Neurochem. Int., 43, 401-410.
[Choi 2005] Choi, M.M.; Huh, J.W.; Yang, S.J.; Cho, E.H.; Choi, S.Y.; Cho, S.W. Identification of ADP-ribosylation site in human glutamate dehydrogenase isozymes (2005), FEBS Lett., 579, 4125-4130.
[Yang 2005] Yang, S.J.; Cho, E.H.; Choi, M.M.; Lee, H.J.; Huh, J.W.; Choi, S.Y.; Cho, S.W. Critical role of the cysteine 323 residue in the catalytic activity of human glutamate dehydrogenase isozymes (2005), Mol. Cell, 19, 97-103.
[Consalvi 1993] Consalvi, V.; Chiaraluce, R.; Politi, L.; Pasquo, A.; De Rosa, M.; Scandurra, R. Glutamate dehydrogenase from the thermoacidophilic archaebacterium Sulfolobus solfataricus: studies on thermal and guanidine-dependent inactivation. (1993), Biochim. Biophys. Acta, 1202, 207-215.
[Consalvi 1991] Consalvi, V.; Chiaraluce, R.; Politi, L.; Gambacorta, A.; De Rosa, M.; Scandurra, R. Glutamate dehydrogenase from the thermoacidophilic archaebacterium Sulfolobus solfataricus. (1991), Eur. J. Biochem., 196, 459-467.
[Choi 2008] Choi, M.M.; Hwang, E.Y.; Kim, E.A.; Huh, J.W.; Cho, S.W. Identification of amino acid residues responsible for different GTP preferences of human glutamate dehydrogenase isozymes (2008), Biochem. Biophys. Res. Commun., 368, 742-747.
[Choi 2007b] Choi, M.M.; Kim, E.A.; Yang, S.J.; Choi, S.Y.; Cho, S.W.; Huh, J.W. Amino acid changes within antenna helix are responsible for different regulatory preferences of human glutamate dehydrogenase isozymes (2007), J. Biol. Chem., 282, 19510-19517.
[Kanavouras 2007] Kanavouras, K.; Mastorodemos, V.; Borompokas, N.; Spanaki, C.; Plaitakis, A. Properties and molecular evolution of human GLUD2 (neural and testicular tissue-specific) glutamate dehydrogenase (2007), J. Neurosci. Res., 85, 1101-1109.
[Kanavouras 2009] Kanavouras, K.; Borompokas, N.; Latsoudis, H.; Stagourakis, A.; Zaganas, I.; Plaitakis, A. Mutations in human GLUD2 glutamate dehydrogenase affecting basal activity and regulation (2009), J. Neurochem., 109 Suppl 1, 167-173.
[Chik 2008] Chik, K.K.; Chan, C.W.; Lam, C.W.; Ng, K.L. Hyperinsulinism and hyperammonaemia syndrome due to a novel missense mutation in the allosteric domain of the glutamate dehydrogenase 1 gene (2008), J. Paediatr. Child Health, 44, 517-519.
[Zaganas 2009] Zaganas, I.; Kanavouras, K.; Mastorodemos, V.; Latsoudis, H.; Spanaki, C.; Plaitakis, A. The human GLUD2 glutamate dehydrogenase: localization and functional aspects (2009), Neurochem. Int., 55, 52-63.
[Maras 1992] Maras, B.; Consalvi, V.; Chiaraluce, R.; Politi, L.; De Rosa, M.; Bossa, F.; Scandurra, R.; Barra, D. The protein sequence of glutamate dehydrogenase from Sulfolobus solfataricus, a thermoacidophilic archaebacterium. Is the presence of N-epsilon-methyllysine related to thermostability? (1992), Eur. J. Biochem., 203, 81-87.
[Chiaraluce 1997] Chiaraluce, R.; Schwerdtfeger, R.M.; Scandurra, R.; Antranikian, G.; Consalvi, V. Acid-induced disassembly of glutamate dehydrogenase from the hyperthermophilic archaeon Pyrococcus furiosus occurs below pH 2.0 (1997), Eur. J. Biochem., 247, 224-230.
[Klump 1992] Klump, H.; Di Ruggiero, J.; Kessel, M.; Park, J.B.; Adams, M.W.; Robb, F.T. Glutamate dehydrogenase from the hyperthermophile Pyrococcus furiosus. Thermal denaturation and activation (1992), J. Biol. Chem., 267, 22681-22685.
[Maras 1994] Maras, B.; Valiante, S.; Chiaraluce, R.; Consalvi, V.; Politi, L.; de Rosa, M.; Bossa, F.; Scandurra, R.; Barra, D. The amino acid sequence of glutamate dehydrogenase from Pyrococcus furiosus, a hyperthermophilic archaebacterium (1994), J. Protein Chem., 13, 253-259.
[Abd Rahman 1997] Abd Rahman, R.N.; Fujiwara, S.; Takagi, M.; Kanaya, S.; Imanaka, T. Effect of heat treatment on proper oligomeric structure formation of thermostable glutamate dehydrogenase from a hyperthermophilic archaeon (1997), Biochem. Biophys. Res. Commun., 241, 646-652.
[Amenabar 2012] Amenabar, M.J.; Blamey, J.M. Purification and characterization of a thermostable glutamate dehydrogenase from a thermophilic bacterium isolated from a sterilization drying oven (2012), BMB Rep., 45, 91-95.
[Tomita 2011] Tomita, T.; Kuzuyama, T.; Nishiyama, M. Structural basis for leucine-induced allosteric activation of glutamate dehydrogenase (2011), J. Biol. Chem., 286, 37406-37413.
[Pajecka 2014] Pajecka, K.; Nielsen, C.W.; Hauge, A.; Zaganas, I.; Bak, L.K.; Schousboe, A.; Plaitakis, A.; Waagepetersen, H.S. Glutamate dehydrogenase isoforms with N-terminal (His)6- or FLAG-tag retain their kinetic properties and cellular localization (2014), Neurochem. Res., 39, 487-499 .
[Marchi 2014] Marchi, L.; Polverini, E.; Degola, F.; Baruffini, E.; Restivo, F.M. Glutamate dehydrogenase isoenzyme 3 (GDH3) of Arabidopsis thaliana is less thermostable than GDH1 and GDH2 isoenzymes (2014), Plant Physiol. Biochem., 83, 225-231 .
[Adams 2001] Adams, M.; Holden, J.; Menon, A.; Schut, G.; Grunden, A.; Hou, C.; Hutchins, A.; Jenney F.E., J.; Kim, C.; Ma, K.; Pan, G.; Roy, R.; Sapra, R.; Story, S.; Verhagen, M. Key role for sulfur in peptide metabolism and in regulation of three hydrogenases in the hyperthermophilic archaeon Pyrococcus furiosus (2001), J. Bacteriol., 183, 716-724 .
[Tomita 2019] Tomita, T.; Matsushita, H.; Yoshida, A.; Kosono, S.; Yoshida, M.; Kuzuyama, T.; Nishiyama, M. Glutamate dehydrogenase from Thermus thermophilus is activated by AMP and leucine as a complex with catalytically inactive adenine phosphoribosyltransferase homolog (2019), J. Bacteriol., 201, e00710-18 .
[Plaitakis 2017] Plaitakis, A.; Kalef-Ezra, E.; Kotzamani, D.; Zaganas, I.; Spanaki, C. The glutamate dehydrogenase pathway and its roles in cell and tissue biology in health and disease (2017), Biology, 6, 11 .
[Dimovasili 2021] Dimovasili, C.; Fadouloglou, V.E.; Kefala, A.; Providaki, M.; Kotsifaki, D.; Kanavouras, K.; Sarrou, I.; Plaitakis, A.; Zaganas, I.; Kokkinidis, M. Crystal structure of glutamate dehydrogenase 2, a positively selected novel human enzyme involved in brain biology and cancer pathophysiology (2021), J. Neurochem., 157, 802-815 .